MNXR189091: succinate dehydrogenase

Reaction: Reduced acceptor (MNXM1102420) + fumarate (MNXM737340) = succinate (MNXM25) + Acceptor (MNXM8975)
Not balanced or not checked.
Compounds:
- Reduced acceptor (MNXM1102420; sabiorkM:3063)
- fumarate (MNXM737340; chebi:29806), C4H2O4, charge -2, SMILES O=C([O-])/C=C/C(=O)[O-]
- succinate (MNXM25; chebi:30031), C4H4O4, charge -2, SMILES O=C([O-])CCC(=O)[O-]
- Acceptor (MNXM8975; keggC:C00028)
EC numbers: 1.3.5.1 (succinate dehydrogenase); 1.3.5.4 (Transferred entry: 1.3.5.1)

The same reaction in each source database:
- SABIO-RK 257: Succinate + Acceptor = Fumarate + Reduced acceptor
